adenosylcobalamin biosynthesis from adenosylcobinamide-GDP I

Organism: Escherichia coli K-12 MG1655
Source: EcoCyc 27.1

Reaction steps:
1. β-nicotinate D-ribonucleotide + 5,6-dimethylbenzimidazole => H+ + nicotinate + α-ribazole 5'-phosphate (EC 2.4.2.21; DMBPPRIBOSYLTRANS-RXN)
   enzyme: nicotinate-nucleotide—dimethylbenzimidazole phosphoribosyltransferase, encoded by cobT (b1991); evidence: computational, PMID 7592411
2. adenosylcobinamide-GDP + α-ribazole 5'-phosphate => adenosylcobalamin 5'-phosphate + GMP + H+ (EC 2.7.8.26; COBALAMIN5PSYN-RXN)
   enzyme: cobalamin 5'-phosphate synthase, encoded by cobS (b1992); evidence: computational, experimental, PMID 7592411, 17209023
3. adenosylcobalamin 5'-phosphate + H2O => adenosylcobalamin + phosphate (EC 3.1.3.73; RXN-8770)
   enzyme: adenosylcobalamin 5'-phosphate phosphatase, encoded by cobC (b0638); evidence: curator inference

Genes (3): cobT, cobS, cobC

Identifier: PWY-5509
Pathway class: Adenosylcobamide Biosynthesis
Part of: superpathway of adenosylcobalamin salvage from cobinamide I
Linked pathways: adenosylcobinamide-GDP -> adenosylcobinamide-GDP salvage from cobinamide I
